TLE2: pathway-derived functional interactions
Reactome functional interaction network. Organism: Homo sapiens.

TLE2 acts on [catalysis, shared input] RPS27A, UBA52, UBB, UBC.
TLE2 is functionally linked, without direction, to [same complex, same reaction, shared input] TCF7L2.
TLE2 is functionally linked, without direction, to [same complex, shared input] HDAC1, HDAC2, HDAC3, HDAC8, HES1, LEF1, TLE5, XIAP.
TLE2 is functionally linked, without direction, to [same complex] TCF7, TCF7L1.
TLE2 is functionally linked, without direction, to [same reaction] CTBP1.
TLE2 is functionally linked, without direction, to [shared input] CTNNB1.